Epithienamycin F
KEGG compound C17399

[Properties]
Formula: C13H18N2O8S2
Exact mass: 394.0505
Mol weight: 394.43

[Reactions]
Epithienamycin F + 2-Oxoglutarate + Oxygen <=> Epithienamycin E + Succinate + CO2 + H2O (R10741, EC 1.14.20.-)
Acetyl-CoA + Deacetylepithienamycin F <=> CoA + Epithienamycin F (R10746, EC 2.3.1.-)

[Pathways]
Carbapenem biosynthesis (map00332)
Biosynthesis of secondary metabolites (map01110)

[Cross-references]
CAS: 79057-45-7
PubChem: 96023752
ChEBI: 81061
KNApSAcK: C00018220
J-GLOBAL: J2.806.288E
